Regulation of RUNX3 expression and activity

Organism: Homo sapiens
Source: Reactome R-HSA-8941858

RUNX3, like other RUNX family members, is transcribed from two promoters - the proximal P2 promoter and the distal P1 promoter. The P2 promoter is positioned within a large CpG island that is frequently methylated in solid tumors, resulting in epigenetic inactivation of the RUNX3 gene (reviewed by Levanon and Groner 2004). RUNX3 transcription is affected by SMAD4 levels. RUNX3 may directly upregulate its own transcription through a positive feedback loop (Whittle et al. 2015). Under hypoxic conditions, RUNX3 transcription is downregulated. Hypoxic silencing of RUNX3 involves hypoxia-induced upregulation of the histone methyltransferase G9a and histone deacetylase HDAC1, which leads to increased dimethylation of histone H3 at lysine residue K9 (K10 when taking into account the initiator methionine) and reduced acetylation of histone H3 at the RUNX3 promoter (Lee et al. 2009).
RUNX3 protein levels are inversely related to the levels of microRNA miR-130b. Based on in silico analysis, RUNX3 is predicted to be the target of miR-130b, but binding assays and 3'UTR reporter assays have not been done to confirm this (Lai et al. 2010, Paudel et al. 2016).
Similar to RUNX1 and RUNX2, RUNX3 forms a transcriptionally active heterodimer with CBFB (CBF-beta) (Kim et al. 2013). RUNX3 activity can be regulated by changes in RUNX3 localization. SRC protein tyrosine kinase phosphorylates RUNX3 on multiple tyrosine residues, inhibiting its translocation from the cytosol to the nucleus and thus inhibiting RUNX3-mediated transcription (Goh et al. 2010). Subcellular localization of RUNX3 may be affected by PIM1-mediated phosphorylation (Kim et al. 2008).
The P1 and P2 promoters regulate RUNX3 transcription in a cell-type/differentiation dependent manner, giving rise to the p44 and p46 isoforms of RUNX3, respectively. Several splicing isoforms have also been reported. One example is the generation of a 33 kDa protein isoform (p33) by alternative splicing. The RUNX3 p33 isoform lacks the Runt domain and is unable to transactivate the regulatory regions of integrin genes. The p33 isoform is induced during maturation of monocyte-derived dendritic cells (MDDC), leading to reduced expression of genes involved in inflammatory responses, such as IL8 (interleukin-8) (Puig-Kroger et al. 2010).
E3 ubiquitin ligases MDM2 (Chi et al. 2009), SMURF1 and SMURF2 (Jin et al. 2004) are implicated in RUNX3 polyubiquitination and degradation.
Evidence (PubMed): 19808967, 23333304, 20100835, 27048832, 15156175, 18767071, 18850007, 26004068, 15138260, 20176475

Parent pathway: Transcriptional regulation by RUNX3

Steps in order:

Reaction 1: RUNX3 binds SRC
RUNX3 [cytosol] + MyrG-p-Y419-SRC [plasma membrane] → MyrG-p-Y419-SRC:RUNX3 [plasma membrane]
Activated SRC binds to RUNX3 in the cytosol. The interaction involves the Runt domain of RUNX3 (Goh et al. 2010).
Where:
  MyrG-p-Y419-SRC: with N-myristoylglycine at 2, O4'-phospho-L-tyrosine at 419
  MyrG-p-Y419-SRC:RUNX3 = complex of RUNX3, MyrG-p-Y419-SRC
Evidence (PubMed): 20100835
Leads to: step 2

Reaction 2: SRC phosphorylates RUNX3
MyrG-p-Y419-SRC:RUNX3 [plasma membrane] + ATP [cytosol] → ADP [cytosol] + p-Y-RUNX3 [cytosol] + MyrG-p-Y419-SRC [plasma membrane]
Catalysed by: MyrG-p-Y419-SRC:RUNX3 [plasma membrane], protein tyrosine kinase activity (active unit: MyrG-p-Y419-SRC) (EC 2.7.10.2)
Activated SRC phosphorylates RUNX3 in the cytosol, on multiple tyrosine residues. There are eleven tyrosine residues in RUNX3, but SRC target sites have not been determined. SRC-mediated phosphorylation of RUNX3 inhibits translocation of RUNX3 to the nucleus and is the underlying cause of cytosolic localization of RUNX3 in gastric and breast cancer (Goh et al. 2010).
Where:
  p-Y-RUNX3: with O4'-phospho-L-tyrosine
Evidence (PubMed): 20100835

Reaction 3: RUNX3 translocates to the nucleus
RUNX3 [cytosol] → RUNX3 [nucleoplasm]
Positive regulators: Dimeric TGFB1 [extracellular region]
Inhibited by: MyrG-p-Y419-SRC [plasma membrane]
Translocation of RUNX3 from the cytosol to the nucleus is stimulated by TGF-beta (TGFB1) treatment (Ito et al. 2005) and inhibited by SRC-mediated phosphorylation of RUNX3 on multiple tyrosine residues (Goh et al. 2010).
Where:
  Dimeric TGFB1 = complex of 2 TGFB1
Evidence (PubMed): 20100835, 16140942
Leads to: step 8, step 4, step 9
Leads on, in another pathway, to: RUNX3 binds SMAD3 and SMAD4 (in RUNX3 regulates CDKN1A transcription); RUNX3 binds TP53 (in RUNX3 regulates CDKN1A transcription); RUNX3 binds the JAG1 gene promoter (in RUNX3 regulates NOTCH signaling); RUNX3 binds CTNNB1:TCF7L2,(LEF1,TCF7L1,TCF7) (in RUNX3 regulates WNT signaling); RUNX3 binds TEADs and YAP1 (in RUNX3 regulates YAP1-mediated transcription); RUNX3 binds the NOTCH1 coactivator complex (in RUNX3 regulates NOTCH signaling); RUNX3 binds ZFHX3 (in RUNX3 regulates CDKN1A transcription)

Reaction 4: MDM2 binds RUNX3
RUNX3 + p-S166,S188-MDM2 dimer → RUNX3:p-S166,S188-MDM2 dimer
Location: nucleoplasm
MDM2 and RUNX3 form a complex in the nucleus. Association of RUNX3 with CBFB does not interfere with binding of MDM2 to RUNX3. The interaction involves the acidic domain of MDM2 and the Runt domain of RUNX3 (Chi et al. 2009).
Where:
  p-S166,S188-MDM2 dimer = complex of 2 p-MDM2
  p-MDM2: with O-phospho-L-serine at 166, O-phospho-L-serine at 188
  RUNX3:p-S166,S188-MDM2 dimer = complex of RUNX3, p-S166,S188-MDM2 dimer
Evidence (PubMed): 19808967
Follows, from another pathway: MDM2 forms homo- or heterodimers (in Stabilization of p53)
Leads to: step 5

Reaction 5: MDM2 polyubiquitinates RUNX3
6 Ubiquitin + RUNX3:p-S166,S188-MDM2 dimer → PolyUb-K94,K148-RUNX3 + p-S166,S188-MDM2 dimer
Location: nucleoplasm
Catalysed by: RUNX3:p-S166,S188-MDM2 dimer, ubiquitin protein ligase activity (active unit: p-S166,S188-MDM2 dimer) (EC 2.3.2.-)
Inhibited by: p14ARF (CDKN2A)
MDM2 polyubiquitinates RUNX3 on lysine residues K94 and K148. MDM-mediated ubiquitination of RUNX3 is inhibited by p14-ARF (Chi et al. 2009).
Where:
  Ubiquitin = any of RPS27A(1-76), UBA52(1-76), UBB(1-76), UBB(77-152), UBB(153-228), UBC(1-76), UBC(77-152), UBC(153-228), UBC(229-304), UBC(305-380), UBC(381-456), UBC(457-532), UBC(533-608), UBC(609-684)
  PolyUb-K94,K148-RUNX3: with ubiquitinylated lysine at 94, ubiquitinylated lysine at 148
Evidence (PubMed): 19808967
Leads to: step 6

Reaction 6: Polyubiquitinated RUNX3 translocates to the cytosol
PolyUb-K94,K148-RUNX3 [nucleoplasm] → PolyUb-K94,K148-RUNX3 [cytosol]
Polyubiquitination of RUNX3 by MDM2 promotes translocation of RUNX3 from the nucleus to the cytosol (Chi et al. 2009).
Evidence (PubMed): 19808967
Leads to: step 7

Reaction 7: Polyubiquitinated RUNX3 is degraded by the proteasome
PolyUb-K94,K148-RUNX3 → 6 ubiquitin
Location: cytosol
Catalysed by: 26S proteasome [nucleoplasm], endopeptidase activity
Polyubiquitinated RUNX3 is degraded by the proteasome (Chi et al. 2009).
Where:
  ubiquitin = any of RPS27A(1-76), UBA52(1-76), UBB(1-76), UBB(77-152), UBB(153-228), UBC(1-76), UBC(77-152), UBC(153-228), UBC(229-304), UBC(305-380), UBC(381-456), UBC(457-532), UBC(533-608), UBC(609-684)
  26S proteasome = complex of 20S CP, 19S regulatory particle
  20S CP = complex of 2 20S CP outer ring, 2 20S CP inner ring
  20S CP outer ring = complex of PSMA4, PSMA2, PSMA6, PSMA7, PSMA1, PSMA3, PSMA5
  20S CP inner ring = complex of PSMB6, PSMB2, PSMB5, PSMB3, PSMB1, PSMB7, PSMB4
  19S regulatory particle = complex of 19S RP base, 19S RP lid
  19S RP base = complex of PSMC2:PSMC1:PSMD2, PSMD1, RPT3:RPT6, RPT5:RPT4, ADRM1
  PSMC2:PSMC1:PSMD2 = complex of PSMD2, RPT1:RPT2
  RPT1:RPT2 = complex of PSMC1, PSMC2
  RPT3:RPT6 = complex of PSMC5, PSMC4
  RPT5:RPT4 = complex of PSMC6, PSMC3
  19S RP lid = complex of PSMD8, LP2
  LP2 = complex of 19S RP LP3, 19S RP Lid Module 1
  19S RP LP3 = complex of SEM1, PSMD3, PSMD6
  19S RP Lid Module 1 = complex of RPN8:RPN5:RPN9:RPN11, PSMD11
  RPN8:RPN5:RPN9:RPN11 = complex of PSMD7, PSMD13, PSMD12, PSMD14
Evidence (PubMed): 19808967

Reaction 8: SMURFs ubiquitinate RUNX3
RUNX3 + 3 Ubiquitin → PolyUb-RUNX3
Location: nucleoplasm
Catalysed by: SMURF, ubiquitin protein ligase activity (EC 2.3.2.-)
Inhibited by: EP300
SMURF1 and SMURF2 polyubiquitinate RUNX3 on unknown lysine residues, possibly K148, K186 and K192, targeting it for degradation. The interaction between SMURFs and RUNX3 involves the PY motif of RUNX3 and the WW domain of SMURFs. Acetylation of RUNX3 by EP300 (p300) prevents SMURF-mediated ubiquitination of RUNX3, thus increasing RUNX3 protein stability (Jin et al. 2004).
Where:
  PolyUb-RUNX3: with ubiquitinylated lysine
  SMURF = any of SMURF1, SMURF2
Evidence (PubMed): 15138260

Reaction 9: CBFB binds RUNX3
RUNX3 + CBFB → RUNX3:CBFB
Location: nucleoplasm
CBFB binds the transcription factor RUNX3, interacting with its Runt domain, which is highly similar to Runt domains of RUNX1 and RUNX2 (Kim et al. 2013). RUNX3 is implicated in neurogenesis, thymopoiesis and stomach development (Inoue et al. 2002, Levanon et al. 2002, Levanon et al. 2003). RUNX3 and CBFB are frequently downregulated in gastric cancer (Sakakura et al. 2005).
Where:
  RUNX3:CBFB = complex of RUNX3, CBFB
Evidence (PubMed): 23333304, 12352981, 12776174, 12093746, 15386419
Leads on, in another pathway, to: SPP1 gene expression is stimulated by RUNX3 (in RUNX3 Regulates Immune Response and Cell Migration); RUNX3 binds EP300 (in RUNX3 regulates p14-ARF); RUNX3 binds the RUNX1 promoter (in RUNX3 regulates RUNX1-mediated transcription); RUNX3:CBFB binds the ITGAL gene,(ITGA4 gene) promoter (in RUNX3 Regulates Immune Response and Cell Migration); RUNX3:CBFB binds the RORC gene promoter (in RUNX3 Regulates Immune Response and Cell Migration)

Members (45): ADRM1, CBFB, CDKN2A, EP300, MDM2, PSMA1, PSMA2, PSMA3, PSMA4, PSMA5, PSMA6, PSMA7, PSMB1, PSMB2, PSMB3, PSMB4, PSMB5, PSMB6, PSMB7, PSMC1, PSMC2, PSMC3, PSMC4, PSMC5, PSMC6, PSMD1, PSMD11, PSMD12, PSMD13, PSMD14, PSMD2, PSMD3, PSMD6, PSMD7, PSMD8, RPS27A, RUNX3, SEM1, SMURF1, SMURF2, SRC, TGFB1, UBA52, UBB, UBC